Curated chemical-gene interactions, Comparative Toxicogenomics Database (part 14 of 16)
Organism: Mus musculus

- NFE2L2 protein affects the reaction [the compound deficiency results in increased detection of oxidative stress], in Heart (PMID 30096613)
- [NFE2L2 protein affects the susceptibility to sulforaphane] affects the reaction [the compound deficiency results in increased detection of oxidative stress], in Heart (PMID 30096613)
- the compound deficiency results in increased detection of oxidative stress, in Heart (PMID 30096613)
- sulforaphane inhibits the reaction [the compound deficiency results in increased detection of oxidative stress], in Heart (PMID 30096613)
- 1-(4-(6-bromobenzo(1,3)dioxol-5-yl)-3a,4,5,9b-tetrahydro-3H-cyclopenta(c)quinolin-8-yl)ethanone inhibits the reaction [[the compound affects endoplasmic reticulum calcium ion homeostasis] which results in increased export of Calcium], in Retina, Astrocytes, Cells, Cultured, Endoplasmic Reticulum (PMID 32996202)
- 4-(6-bromo-1,3-benzodioxol-5-yl)-3a,4,5,9b-3H-cyclopenta(c)quinoline inhibits the reaction [1-(4-(6-bromobenzo(1,3)dioxol-5-yl)-3a,4,5,9b-tetrahydro-3H-cyclopenta(c)quinolin-8-yl)ethanone inhibits the reaction [[the compound affects endoplasmic reticulum calcium ion homeostasis] which results in increased export of Calcium]], in Retina, Astrocytes, Cells, Cultured, Endoplasmic Reticulum (PMID 32996202)
- the compound affects endoplasmic reticulum calcium ion homeostasis, in Retina, Astrocytes, Cells, Cultured, Endoplasmic Reticulum (PMID 32996202)
- [the compound affects endoplasmic reticulum calcium ion homeostasis] which results in increased export of Calcium, in Retina, Astrocytes, Cells, Cultured, Endoplasmic Reticulum (PMID 32996202)
- cyclopamine inhibits the reaction [polydatin inhibits the reaction [[the compound deficiency co-treated with Glucose deficiency] results in decreased glutathione biosynthetic process]], in Kidney Tubules, Epithelial Cells, Cells, Cultured (PMID 27481074)
- cyclopamine promotes the reaction [[the compound deficiency co-treated with Glucose deficiency] results in decreased glutathione biosynthetic process], in Kidney Tubules, Epithelial Cells, Cells, Cultured (PMID 27481074)
- NFE2L2 protein affects the reaction [sulforaphane promotes the reaction [the compound results in increased glutathione biosynthetic process]], in Lung (PMID 30529165)
- [the compound deficiency co-treated with Glucose deficiency] results in decreased glutathione biosynthetic process, in Kidney Tubules, Epithelial Cells, Cells, Cultured (PMID 27481074)
- the compound results in increased glutathione biosynthetic process, in Lung (PMID 30529165)
- polydatin inhibits the reaction [[the compound deficiency co-treated with Glucose deficiency] results in decreased glutathione biosynthetic process], in Kidney Tubules, Epithelial Cells, Cells, Cultured (PMID 27481074)
- sulforaphane promotes the reaction [the compound results in increased glutathione biosynthetic process], in Lung (PMID 30529165)
- [Blood Glucose deficiency co-treated with the compound deficiency] affects glutathione metabolic process, in Liver (PMID 28477916)
- [[Blood Glucose deficiency co-treated with the compound deficiency] affects glutathione metabolic process] which results in decreased abundance of Glutathione, in Liver (PMID 28477916)
- genipin inhibits the reaction [[Blood Glucose deficiency co-treated with the compound deficiency] affects glutathione metabolic process], in Liver (PMID 28477916)
- genipin inhibits the reaction [[[Blood Glucose deficiency co-treated with the compound deficiency] affects glutathione metabolic process] which results in decreased abundance of Glutathione], in Liver (PMID 28477916)
- MIR144 mRNA promotes the reaction [[the compound deficiency co-treated with Glucose deficiency] results in increased glutathione metabolic process], in Hippocampus, Neurons, Cell Line, Transformed (PMID 29457851)
- MIR144 mRNA promotes the reaction [[[the compound deficiency co-treated with Glucose deficiency] results in increased glutathione metabolic process] which results in decreased abundance of Glutathione], in Hippocampus, Neurons, Cell Line, Transformed (PMID 29457851)
- [the compound deficiency co-treated with Glucose deficiency] results in increased glutathione metabolic process, in Hippocampus, Neurons, Cell Line, Transformed (PMID 29457851)
- [[the compound deficiency co-treated with Glucose deficiency] results in increased glutathione metabolic process] which results in decreased abundance of Glutathione, in Hippocampus, Neurons, Cell Line, Transformed (PMID 29457851)
- cyclopamine inhibits the reaction [polydatin inhibits the reaction [[the compound deficiency co-treated with Glucose deficiency] results in decreased glutathione peroxidase activity]], in Kidney Tubules, Epithelial Cells, Cells, Cultured (PMID 27481074)
- cyclopamine promotes the reaction [[the compound deficiency co-treated with Glucose deficiency] results in decreased glutathione peroxidase activity], in Kidney Tubules, Epithelial Cells, Cells, Cultured (PMID 27481074)
- [the compound deficiency co-treated with Glucose deficiency] results in decreased glutathione peroxidase activity, in Kidney Tubules, Epithelial Cells, Cells, Cultured (PMID 27481074)
- polydatin inhibits the reaction [[the compound deficiency co-treated with Glucose deficiency] results in decreased glutathione peroxidase activity], in Kidney Tubules, Epithelial Cells, Cells, Cultured (PMID 27481074)
- cyclopamine inhibits the reaction [polydatin inhibits the reaction [[the compound deficiency co-treated with Glucose deficiency] results in decreased glutathione transferase activity]], in Kidney Tubules, Epithelial Cells, Cells, Cultured (PMID 27481074)
- cyclopamine promotes the reaction [[the compound deficiency co-treated with Glucose deficiency] results in decreased glutathione transferase activity], in Kidney Tubules, Epithelial Cells, Cells, Cultured (PMID 27481074)
- [the compound deficiency co-treated with Glucose deficiency] results in decreased glutathione transferase activity, in Kidney Tubules, Epithelial Cells, Cells, Cultured (PMID 27481074)
- [baysilon results in increased abundance of the compound] which results in increased hair follicle morphogenesis, in Epithelial Cells, Mesoderm, Hair Follicle, Cells, Cultured (PMID 29156398)
- MT1 protein affects the reaction [the compound deficiency affects heart contraction], in Heart Ventricles (PMID 30096613)
- MT2 protein affects the reaction [the compound deficiency affects heart contraction], in Heart Ventricles (PMID 30096613)
- NFE2L2 protein affects the reaction [the compound deficiency affects heart contraction], in Heart Ventricles (PMID 30096613)
- [NFE2L2 protein affects the susceptibility to sulforaphane] affects the reaction [the compound deficiency affects heart contraction], in Heart Ventricles (PMID 30096613)
- the compound deficiency affects heart contraction, in Heart Ventricles (PMID 30096613)
- sulforaphane affects the reaction [MT1 protein affects the reaction [the compound deficiency affects heart contraction]], in Heart Ventricles (PMID 30096613)
- sulforaphane affects the reaction [MT2 protein affects the reaction [the compound deficiency affects heart contraction]], in Heart Ventricles (PMID 30096613)
- sulforaphane inhibits the reaction [the compound deficiency affects heart contraction], in Heart Ventricles (PMID 30096613)
- the compound deficiency results in decreased hydrolase activity, acting on ester bonds, in Hippocampus, Cells, Cultured, Intracellular Space (PMID 24846829)
- N-(oxo-5,6-dihydrophenanthridin-2-yl)-N,N-dimethylacetamide hydrochloride inhibits the reaction [[the compound deficiency co-treated with Blood Glucose deficiency] results in decreased intestinal epithelial structure maintenance], in Intestinal Mucosa (PMID 12006805)
- [the compound deficiency co-treated with Blood Glucose deficiency] results in decreased intestinal epithelial structure maintenance, in Intestinal Mucosa (PMID 12006805)
- 1,3-bis(4-hydroxyphenyl)-4-methyl-5-(4-(2-piperidinylethoxy)phenol)-1H-pyrazole inhibits the reaction [bazedoxifene inhibits the reaction [the compound deficiency results in increased lactate dehydrogenase activity]], in Embryo, Mammalian, Neocortex, Cells, Cultured, Extracellular Fluid (PMID 28859903)
- 2-(1,3-benzodioxol-5-yl)-N-(5-methyl-4-(1-(2-methylbenzoyl)-2,3-dihydroindol-5-yl)-1,3-thiazol-2-yl)acetamide inhibits the reaction [Isoflurane inhibits the reaction [[Glucose deficiency co-treated with the compound deficiency] results in increased lactate dehydrogenase activity]], in Cerebral Cortex, Neurons, Cells, Cultured, Extracellular Fluid (PMID 33508982)
- 2-(1,3-benzodioxol-5-yl)-N-(5-methyl-4-(1-(2-methylbenzoyl)-2,3-dihydroindol-5-yl)-1,3-thiazol-2-yl)acetamide promotes the reaction [[Glucose deficiency co-treated with the compound deficiency] results in increased lactate dehydrogenase activity], in Cerebral Cortex, Neurons, Cells, Cultured, Extracellular Fluid (PMID 33508982)
- bazedoxifene inhibits the reaction [the compound deficiency results in increased lactate dehydrogenase activity], in Embryo, Mammalian, Neocortex, Cells, Cultured, Extracellular Fluid (PMID 28859903)
- ESR1 protein affects the reaction [Raloxifene Hydrochloride inhibits the reaction [the compound deficiency results in increased lactate dehydrogenase activity]], in Hippocampus, Cells, Cultured, Extracellular Fluid (PMID 24846829)
- [Glucose deficiency co-treated with the compound deficiency] results in increased lactate dehydrogenase activity, in Cerebral Cortex, Neurons, Cells, Cultured, Extracellular Fluid (PMID 33508982)
- Isoflurane inhibits the reaction [2-(1,3-benzodioxol-5-yl)-N-(5-methyl-4-(1-(2-methylbenzoyl)-2,3-dihydroindol-5-yl)-1,3-thiazol-2-yl)acetamide promotes the reaction [[Glucose deficiency co-treated with the compound deficiency] results in increased lactate dehydrogenase activity]], in Cerebral Cortex, Neurons, Cells, Cultured, Extracellular Fluid (PMID 33508982)
- Isoflurane inhibits the reaction [[Glucose deficiency co-treated with the compound deficiency] results in increased lactate dehydrogenase activity], in Cerebral Cortex, Neurons, Cells, Cultured, Extracellular Fluid (PMID 33508982)
- the compound deficiency results in increased lactate dehydrogenase activity, in Embryo, Mammalian, Neocortex, Cells, Cultured, Extracellular Fluid (PMID 28859903)
- the compound deficiency results in increased lactate dehydrogenase activity, in Hippocampus, Cells, Cultured, Extracellular Fluid (PMID 24846829)
- Raloxifene Hydrochloride inhibits the reaction [the compound deficiency results in increased lactate dehydrogenase activity], in Embryo, Mammalian, Neocortex, Cells, Cultured, Extracellular Fluid (PMID 28859903)
- Raloxifene Hydrochloride inhibits the reaction [the compound deficiency results in increased lactate dehydrogenase activity], in Hippocampus, Cells, Cultured, Extracellular Fluid (PMID 24846829)
- the compound results in decreased lactic acid secretion, in 3T3-L1 Cells (PMID 22535284)
- Dimethyl Fumarate inhibits the reaction [the compound results in increased leukocyte migration involved in inflammatory response], in Lung, Neutrophils (PMID 30529165)
- GPX2 protein affects the reaction [the compound results in increased leukocyte migration involved in inflammatory response], in Lung, Neutrophils (PMID 30529165)
- NFE2L2 protein affects the reaction [the compound results in increased leukocyte migration involved in inflammatory response], in Lung, Neutrophils (PMID 30529165)
- NFE2L2 protein affects the reaction [Plant Extracts inhibits the reaction [the compound results in increased leukocyte migration involved in inflammatory response]], in Lung, Neutrophils (PMID 30529165)
- NFE2L2 protein affects the reaction [sulforaphane inhibits the reaction [the compound results in increased leukocyte migration involved in inflammatory response]], in Lung, Neutrophils (PMID 30529165)
- NQO1 protein affects the reaction [the compound results in increased leukocyte migration involved in inflammatory response], in Lung, Neutrophils (PMID 30529165)
- the compound results in decreased leukocyte migration involved in inflammatory response, in Lung (PMID 29432836)
- the compound results in increased leukocyte migration involved in inflammatory response, in Lung, Neutrophils (PMID 30529165)
- Plant Extracts inhibits the reaction [the compound results in increased leukocyte migration involved in inflammatory response], in Lung, Neutrophils (PMID 30529165)
- Quercetin inhibits the reaction [the compound results in decreased leukocyte migration involved in inflammatory response], in Lung (PMID 29432836)
- sulforaphane affects the reaction [NFE2L2 protein affects the reaction [the compound results in increased leukocyte migration involved in inflammatory response]], in Lung, Neutrophils (PMID 30529165)
- sulforaphane inhibits the reaction [the compound results in increased leukocyte migration involved in inflammatory response], in Lung, Neutrophils (PMID 30529165)
- cyclopamine inhibits the reaction [polydatin inhibits the reaction [[the compound deficiency co-treated with Glucose deficiency] results in increased lipid catabolic process]], in Kidney Tubules, Epithelial Cells, Cells, Cultured (PMID 27481074)
- cyclopamine promotes the reaction [[the compound deficiency co-treated with Glucose deficiency] results in increased lipid catabolic process], in Kidney Tubules, Epithelial Cells, Cells, Cultured (PMID 27481074)
- NFE2L2 protein affects the reaction [the compound deficiency results in increased lipid catabolic process], in Heart (PMID 30096613)
- NFE2L2 protein affects the reaction [sulforaphane inhibits the reaction [the compound results in increased lipid catabolic process]], in Lung (PMID 30529165)
- [NFE2L2 protein affects the susceptibility to sulforaphane] affects the reaction [the compound deficiency results in increased lipid catabolic process], in Heart (PMID 30096613)
- [the compound deficiency co-treated with Glucose deficiency] results in increased lipid catabolic process, in Kidney Tubules, Epithelial Cells, Cells, Cultured (PMID 27481074)
- the compound deficiency results in increased lipid catabolic process, in Kidney (PMID 25448280)
- the compound deficiency results in increased lipid catabolic process, in Heart (PMID 30096613)
- the compound results in increased lipid catabolic process, in Lung (PMID 30529165)
- polydatin inhibits the reaction [[the compound deficiency co-treated with Glucose deficiency] results in increased lipid catabolic process], in Kidney Tubules, Epithelial Cells, Cells, Cultured (PMID 27481074)
- sulforaphane inhibits the reaction [the compound deficiency results in increased lipid catabolic process], in Heart (PMID 30096613)
- sulforaphane inhibits the reaction [the compound results in increased lipid catabolic process], in Lung (PMID 30529165)
- [Blood Glucose deficiency co-treated with the compound deficiency] results in increased lipid oxidation, in Liver (PMID 28477916)
- [[Blood Glucose deficiency co-treated with the compound deficiency] results in increased lipid oxidation] which results in increased abundance of Malondialdehyde, in Liver (PMID 28477916)
- genipin inhibits the reaction [[Blood Glucose deficiency co-treated with the compound deficiency] results in increased lipid oxidation], in Liver (PMID 28477916)
- genipin inhibits the reaction [[[Blood Glucose deficiency co-treated with the compound deficiency] results in increased lipid oxidation] which results in increased abundance of Malondialdehyde], in Liver (PMID 28477916)
- MIR144 mRNA promotes the reaction [[the compound deficiency co-treated with Glucose deficiency] results in increased lipid oxidation], in Hippocampus, Neurons, Cell Line, Transformed (PMID 29457851)
- MIR144 mRNA promotes the reaction [[[the compound deficiency co-treated with Glucose deficiency] results in increased lipid oxidation] which results in increased abundance of Malondialdehyde], in Hippocampus, Neurons, Cell Line, Transformed (PMID 29457851)
- [the compound deficiency co-treated with Glucose deficiency] results in increased lipid oxidation, in Hippocampus, Neurons, Cell Line, Transformed (PMID 29457851)
- [[the compound deficiency co-treated with Glucose deficiency] results in increased lipid oxidation] which results in increased abundance of Malondialdehyde, in Hippocampus, Neurons, Cell Line, Transformed (PMID 29457851)
- the compound deficiency results in increased lipid oxidation, in Myocytes, Cardiac, Cells, Cultured (PMID 33111559)
- [the compound deficiency results in increased lipid oxidation] which results in increased abundance of Malondialdehyde, in Myocytes, Cardiac, Cells, Cultured (PMID 33111559)
- SGMS2 protein promotes the reaction [[the compound deficiency results in increased lipid oxidation] which results in increased abundance of Malondialdehyde], in Myocytes, Cardiac, Cells, Cultured (PMID 33111559)
- the compound results in decreased lung alveolus development, in Lung (PMID 29432836)
- Quercetin inhibits the reaction [the compound results in decreased lung alveolus development], in Lung (PMID 29432836)
- [the compound deficiency co-treated with Blood Glucose deficiency] results in decreased maintenance of blood-brain barrier, in Blood-Brain Barrier (PMID 31816286)
- zafirlukast inhibits the reaction [[the compound deficiency co-treated with Blood Glucose deficiency] results in decreased maintenance of blood-brain barrier], in Blood-Brain Barrier (PMID 31816286)
- MIR34C promotes the reaction [the compound results in increased membrane lipid catabolic process], in Heart (PMID 35848756)
- the compound results in increased membrane lipid catabolic process, in Heart (PMID 35848756)
- SRT1720 inhibits the reaction [the compound results in increased membrane lipid catabolic process], in Heart (PMID 35848756)
- [Blood Glucose deficiency co-treated with the compound deficiency] results in decreased mitochondrial genome maintenance, in Liver (PMID 28477916)
- genipin inhibits the reaction [[Blood Glucose deficiency co-treated with the compound deficiency] results in decreased mitochondrial genome maintenance], in Liver (PMID 28477916)
- [1-oleoyl-2-acetylglycerol co-treated with the compound deficiency] results in increased muscle contraction, in Pulmonary Artery (PMID 30831131)
- [cyclopiazonic acid co-treated with the compound deficiency] results in increased muscle contraction, in Pulmonary Artery (PMID 30831131)
- fasudil inhibits the reaction [[1-oleoyl-2-acetylglycerol co-treated with the compound deficiency] results in increased muscle contraction], in Pulmonary Artery (PMID 30831131)
- fasudil inhibits the reaction [[cyclopiazonic acid co-treated with the compound deficiency] results in increased muscle contraction], in Pulmonary Artery (PMID 30831131)
- Y 27632 inhibits the reaction [[1-oleoyl-2-acetylglycerol co-treated with the compound deficiency] results in increased muscle contraction], in Pulmonary Artery (PMID 30831131)
- Y 27632 inhibits the reaction [[cyclopiazonic acid co-treated with the compound deficiency] results in increased muscle contraction], in Pulmonary Artery (PMID 30831131)
- beta-Naphthoflavone inhibits the reaction [the compound results in increased negative regulation of angiogenesis], in Lung (PMID 29180065)
- the compound results in increased negative regulation of angiogenesis, in Lung (PMID 29180065)
- alexidine inhibits the reaction [the compound deficiency results in increased negative regulation of ATP biosynthetic process], in Myocytes, Cardiac, Cell Line (PMID 28942281)
- Antimycin A inhibits the reaction [the compound deficiency results in increased negative regulation of ATP biosynthetic process], in Myocytes, Cardiac, Cell Line (PMID 28942281)
- Auranofin inhibits the reaction [the compound deficiency results in increased negative regulation of ATP biosynthetic process], in Myocytes, Cardiac, Cell Line (PMID 28942281)
- Azacitidine inhibits the reaction [the compound deficiency results in increased negative regulation of ATP biosynthetic process], in Myocytes, Cardiac, Cell Line (PMID 28942281)
- Benzethonium inhibits the reaction [the compound deficiency results in increased negative regulation of ATP biosynthetic process], in Myocytes, Cardiac, Cell Line (PMID 28942281)
- Chlorhexidine inhibits the reaction [the compound deficiency results in increased negative regulation of ATP biosynthetic process], in Myocytes, Cardiac, Cell Line (PMID 28942281)
- Ciclopirox inhibits the reaction [the compound deficiency results in increased negative regulation of ATP biosynthetic process], in Myocytes, Cardiac, Cell Line (PMID 28942281)
- Cladribine inhibits the reaction [the compound deficiency results in increased negative regulation of ATP biosynthetic process], in Myocytes, Cardiac, Cell Line (PMID 28942281)
- clofilium inhibits the reaction [the compound deficiency results in increased negative regulation of ATP biosynthetic process], in Myocytes, Cardiac, Cell Line (PMID 28942281)
- Colchicine inhibits the reaction [the compound deficiency results in increased negative regulation of ATP biosynthetic process], in Myocytes, Cardiac, Cell Line (PMID 28942281)
- compound 968 inhibits the reaction [the compound deficiency results in increased negative regulation of ATP biosynthetic process], in Myocytes, Cardiac, Cell Line, Mitochondria (PMID 28942281)
- Cyclosporine inhibits the reaction [the compound deficiency results in increased negative regulation of ATP biosynthetic process], in Myocytes, Cardiac, Cell Line, Mitochondria (PMID 28942281)
- Deferoxamine inhibits the reaction [the compound deficiency results in increased negative regulation of ATP biosynthetic process], in Myocytes, Cardiac, Cell Line, Mitochondria (PMID 28942281)
- Dequalinium inhibits the reaction [the compound deficiency results in increased negative regulation of ATP biosynthetic process], in Myocytes, Cardiac, Cell Line (PMID 28942281)
- Epirubicin inhibits the reaction [the compound deficiency results in increased negative regulation of ATP biosynthetic process], in Myocytes, Cardiac, Cell Line (PMID 28942281)
- Escin inhibits the reaction [the compound deficiency results in increased negative regulation of ATP biosynthetic process], in Myocytes, Cardiac, Cell Line (PMID 28942281)
- ethaverine inhibits the reaction [the compound deficiency results in increased negative regulation of ATP biosynthetic process], in Myocytes, Cardiac, Cell Line (PMID 28942281)
- Etoposide inhibits the reaction [the compound deficiency results in increased negative regulation of ATP biosynthetic process], in Myocytes, Cardiac, Cell Line (PMID 28942281)
- Floxuridine inhibits the reaction [the compound deficiency results in increased negative regulation of ATP biosynthetic process], in Myocytes, Cardiac, Cell Line (PMID 28942281)
- Fluorouracil inhibits the reaction [the compound deficiency results in increased negative regulation of ATP biosynthetic process], in Myocytes, Cardiac, Cell Line (PMID 28942281)
- formestane inhibits the reaction [the compound deficiency results in increased negative regulation of ATP biosynthetic process], in Myocytes, Cardiac, Cell Line (PMID 28942281)
- Gemcitabine inhibits the reaction [the compound deficiency results in increased negative regulation of ATP biosynthetic process], in Myocytes, Cardiac, Cell Line (PMID 28942281)
- Hexachlorophene inhibits the reaction [the compound deficiency results in increased negative regulation of ATP biosynthetic process], in Myocytes, Cardiac, Cell Line (PMID 28942281)
- importazole inhibits the reaction [the compound deficiency results in increased negative regulation of ATP biosynthetic process], in Myocytes, Cardiac, Cell Line (PMID 28942281)
- Ivermectin inhibits the reaction [the compound deficiency results in increased negative regulation of ATP biosynthetic process], in Myocytes, Cardiac, Cell Line (PMID 28942281)
- Ivermectin inhibits the reaction [the compound deficiency results in increased negative regulation of ATP biosynthetic process], in Myocytes, Cardiac, Cells, Cultured (PMID 28942281)
- Luteolin inhibits the reaction [the compound deficiency results in increased negative regulation of ATP biosynthetic process], in Myocytes, Cardiac, Cell Line (PMID 28942281)
- methylbenzethonium chloride inhibits the reaction [the compound deficiency results in increased negative regulation of ATP biosynthetic process], in Myocytes, Cardiac, Cell Line (PMID 28942281)
- MitoTEMPO inhibits the reaction [the compound deficiency results in increased negative regulation of ATP biosynthetic process], in Myocytes, Cardiac, Cell Line, Mitochondria (PMID 28942281)
- Monensin inhibits the reaction [the compound deficiency results in increased negative regulation of ATP biosynthetic process], in Myocytes, Cardiac, Cell Line (PMID 28942281)
- N-(2-(2-(4-chlorophenyl)-1,3-thiazol-4-yl)ethyl)butanamide inhibits the reaction [the compound deficiency results in increased negative regulation of ATP biosynthetic process], in Myocytes, Cardiac, Cell Line (PMID 28942281)
- Niclosamide inhibits the reaction [the compound deficiency results in increased negative regulation of ATP biosynthetic process], in Myocytes, Cardiac, Cell Line (PMID 28942281)
- nifuroxazide inhibits the reaction [the compound deficiency results in increased negative regulation of ATP biosynthetic process], in Myocytes, Cardiac, Cell Line (PMID 28942281)
- nifuroxazide inhibits the reaction [the compound deficiency results in increased negative regulation of ATP biosynthetic process], in Myocytes, Cardiac, Cells, Cultured (PMID 28942281)
- Nisoldipine inhibits the reaction [the compound deficiency results in increased negative regulation of ATP biosynthetic process], in Myocytes, Cardiac, Cell Line (PMID 28942281)
- nitazoxanide inhibits the reaction [the compound deficiency results in increased negative regulation of ATP biosynthetic process], in Myocytes, Cardiac, Cell Line (PMID 28942281)
- the compound deficiency results in increased negative regulation of ATP biosynthetic process, in Myocytes, Cardiac, Cell Line, Mitochondria (PMID 28942281)
- the compound deficiency results in increased negative regulation of ATP biosynthetic process, in Myocytes, Cardiac, Cells, Cultured (PMID 28942281)
- Pentamidine inhibits the reaction [the compound deficiency results in increased negative regulation of ATP biosynthetic process], in Myocytes, Cardiac, Cell Line (PMID 28942281)
- pinaverium inhibits the reaction [the compound deficiency results in increased negative regulation of ATP biosynthetic process], in Myocytes, Cardiac, Cell Line (PMID 28942281)
- Proguanil inhibits the reaction [the compound deficiency results in increased negative regulation of ATP biosynthetic process], in Myocytes, Cardiac, Cell Line (PMID 28942281)
- thonzonium bromide inhibits the reaction [the compound deficiency results in increased negative regulation of ATP biosynthetic process], in Myocytes, Cardiac, Cell Line (PMID 28942281)
- Topotecan inhibits the reaction [the compound deficiency results in increased negative regulation of ATP biosynthetic process], in Myocytes, Cardiac, Cell Line (PMID 28942281)
- vanoxerine inhibits the reaction [the compound deficiency results in increased negative regulation of ATP biosynthetic process], in Myocytes, Cardiac, Cell Line (PMID 28942281)
- [the compound deficiency co-treated with the compound] results in increased negative regulation of autophagosome assembly, in Liver, Hepatocytes (PMID 35307376)
- SIRT1 promotes the reaction [SNHG12 mRNA inhibits the reaction [[the compound deficiency co-treated with the compound] results in increased negative regulation of autophagosome assembly]], in Liver, Hepatocytes (PMID 35307376)
- SNHG12 mRNA inhibits the reaction [[the compound deficiency co-treated with the compound] results in increased negative regulation of autophagosome assembly], in Liver, Hepatocytes (PMID 35307376)
- YAP1 promotes the reaction [SNHG12 mRNA inhibits the reaction [[the compound deficiency co-treated with the compound] results in increased negative regulation of autophagosome assembly]], in Liver, Hepatocytes (PMID 35307376)
- Octreotide inhibits the reaction [[[the compound deficiency co-treated with Blood Glucose deficiency] co-treated with [the compound co-treated with Blood Glucose]] results in increased negative regulation of autophagy], in Liver (PMID 35307376)
- [[the compound deficiency co-treated with Blood Glucose deficiency] co-treated with [the compound co-treated with Blood Glucose]] results in increased negative regulation of autophagy, in Liver (PMID 35307376)
- SNHG12 mRNA promotes the reaction [Octreotide inhibits the reaction [[[the compound deficiency co-treated with Blood Glucose deficiency] co-treated with [the compound co-treated with Blood Glucose]] results in increased negative regulation of autophagy]], in Liver (PMID 35307376)
- [F2 protein results in increased negative regulation of blood circulation] which results in decreased abundance of the compound, in Cerebral Cortex (PMID 29651748)
- the compound deficiency promotes the reaction [flusilazole results in increased negative regulation of cardiac muscle cell differentiation], in Mouse Embryonic Stem Cells, Myocytes, Cardiac, Embryoid Bodies (PMID 34537371)
- the compound deficiency promotes the reaction [Valproic Acid results in increased negative regulation of cardiac muscle cell differentiation], in Mouse Embryonic Stem Cells, Myocytes, Cardiac, Embryoid Bodies (PMID 34537371)
- Acetylcysteine inhibits the reaction [the compound deficiency results in increased negative regulation of catalase activity], in Testis, Epithelial Cells, Cell Line, Transformed (PMID 38295844)

Compound: Oxygen (MeSH D010100)
